MNXR97325: Deoxyguanosine transport in via proton symport

Reaction: PMF [side 1] + 2'-deoxyguanosine [side 1] = PMF [side 2] + 2'-deoxyguanosine [side 2]
Mass and charge balanced. Transport between compartments.
Compounds:
- PMF (MNXM01; mnx:PMF), H, charge 1, SMILES [H+]
- 2'-deoxyguanosine (MNXM647; chebi:17172), C10H13N5O4, charge 0, SMILES NC1=NC2=C(N=CN2[C@H]2C[C@H](O)[C@@H](CO)O2)C(=O)N1

The same reaction in each source database:
- BiGG DGSNt2 (Deoxyguanosine transport in via proton symport): Deoxyguanosine [cytosol] + H+ [cytosol] = Deoxyguanosine [extracellular] + H+ [extracellular]
- BiGG DGSNt2pp (Deoxyguanosine transport in via proton symport (periplasm)): Deoxyguanosine [cytosol] + H+ [cytosol] = Deoxyguanosine [periplasm] + H+ [periplasm]
- MetaCyc TRANS-RXN-475 (deoxyguanosine:proton symport): 2'-deoxyguanosine [outside] + H+ [outside] => 2'-deoxyguanosine [inside] + H+ [inside]
- ModelSEED rxn08323 (deoxyguanosine transport in via proton symport (periplasm); DGSNt2pp; Transport of deoxyguanosine; deoxyguanosine transport in via proton symport): H+ [outside] + Deoxyguanosine [outside] = H+ [inside] + Deoxyguanosine [inside]
- ModelSEED rxn09688 (Transport of deoxyguanosine, extracellular; Transport of deoxyguanosine; U181; deoxyguanosine transport in via proton symport): H+ [outside] + Deoxyguanosine [outside] = H+ [inside] + Deoxyguanosine [inside]
- VMH DGSNt2: h [extracellular] + Deoxyguanosine [extracellular] => h [cytosol] + Deoxyguanosine [cytosol]
- VMH DGSNt2pp: h [periplasm] + Deoxyguanosine [periplasm] => h [cytosol] + Deoxyguanosine [cytosol]
- VMH DGSNt2r: h [extracellular] + Deoxyguanosine [extracellular] => h [cytosol] + Deoxyguanosine [cytosol]
- VMH DGSNt2rpp: h [periplasm] + Deoxyguanosine [periplasm] => h [cytosol] + Deoxyguanosine [cytosol]
